Reactions of EC class 2.8.3 outside named pathways (BKMS-react)

- succinate-hydroxymethylglutarate CoA-transferase (EC 2.8.3.13): succinyl-CoA + 3-hydroxy-3-methylglutarate = succinate + (S)-3-hydroxy-3-methylglutaryl-CoA
   note: natural substrates
   ids: KEGG R02084; MetaCyc 2.8.3.13-RXN; BRENDA BR47922,BS358773
- 5-hydroxypentanoate CoA-transferase (EC 2.8.3.14): acetyl-CoA + 5-hydroxypentanoate = acetate + 5-hydroxypentanoyl-CoA
   note: natural substrates
   ids: KEGG R04057; MetaCyc 5-HYDROXYPENTANOATE-COA-TRANSFERASE-RXN; BRENDA BR47923
- glutaconate CoA-transferase (EC 2.8.3.12): acetyl-CoA + (E)-glutaconate = acetate + glutaconyl-1-CoA
   note: natural substrates
   ids: KEGG R03884; MetaCyc GLUTACONATE-COA-TRANSFERASE-RXN; SABIO-RK 3632; BRENDA BR48126
- 3-oxoacid CoA-transferase (EC 2.8.3.5): succinyl-CoA + a 3-oxo acid = succinate + a 3-oxoacyl-CoA
   note: natural substrates, generic
   ids: KEGG R01780; MetaCyc 3-OXOACID-COA-TRANSFERASE-RXN; BRENDA BR48130
- CoA:oxalate CoA-transferase (EC 2.8.3.19): acetyl-CoA + oxalate = acetate + oxalyl-CoA
   note: natural substrates
   ids: MetaCyc RXN0-7075; BRENDA BR50806
- succinyl-CoA-D-citramalate CoA-transferase (EC 2.8.3.20): succinyl-CoA + (R)-citramalate = succinate + (R)-citramalyl-CoA
   note: natural substrates
   ids: MetaCyc RXN-8966; BRENDA BR50969
- succinyl-CoA:acetate CoA-transferase (EC 2.8.3.18); succinyl-CoA-D-citramalate CoA-transferase (EC 2.8.3.20): Succinyl-CoA + (R)-Malate <=> Succinate + (R)-Malyl-CoA
   note: natural substrates
   ids: MetaCyc RXN-14935; BRENDA BR50970
- L-carnitine CoA-transferase (EC 2.8.3.21): (E)-4-(trimethylammonio)but-2-enoyl-CoA + L-carnitine = (E)-4-(trimethylammonio)but-2-enoate + L-carnitinyl-CoA
   note: natural substrates
   ids: MetaCyc RXN-14936; BRENDA BR50971
- caffeate CoA-transferase (EC 2.8.3.23): 3-(3,4-dihydroxyphenyl)propanoyl-CoA + (2E)-3-(3,4-dihydroxyphenyl)prop-2-enoate = 3-(3,4-dihydroxyphenyl)propanoate + (2E)-3-(3,4-dihydroxyphenyl)prop-2-enoyl-CoA
   note: natural substrates
   ids: MetaCyc RXN-16745; BRENDA BR51451
- bile acid CoA-transferase (EC 2.8.3.25): lithocholoyl-CoA + cholate = lithocholate + choloyl-CoA
   note: natural substrates
   ids: MetaCyc RXN-17406; BRENDA BR51766
- bile acid CoA-transferase (EC 2.8.3.25): deoxycholoyl-CoA + cholate = deoxycholate + choloyl-CoA
   note: natural substrates
   ids: KEGG R07295; MetaCyc RXN-15366; BRENDA BR51767
- succinyl-CoA:(R)-benzylsuccinate CoA-transferase (EC 2.8.3.15); phenylsuccinyl-CoA transferase (EC 2.8.3.28): phenylsuccinate + succinyl-CoA = 2-phenylsuccinyl-CoA + succinate
   note: natural substrates
   ids: MetaCyc RXN-22822,RXN-22823; BRENDA BR53429,BS354178
- succinate-hydroxymethylglutarate CoA-transferase (EC 2.8.3.13): malonyl-CoA + 3-hydroxy-3-methylglutarate = malonate + 3-hydroxy-3-methylglutaryl-CoA
   note: natural substrates
   ids: MetaCyc RXN-14051; BRENDA BS358779
- propionate CoA-transferase (EC 2.8.3.1); 5-hydroxypentanoate CoA-transferase (EC 2.8.3.14); acetate CoA-transferase (EC 2.8.3.8): pentanoyl-CoA + acetate = acetyl-CoA + pentanoate
   note: natural substrates
   ids: MetaCyc RXN-15727; BRENDA BS358810
- formyl-CoA transferase (EC 2.8.3.16); succinyl-CoA:acetate CoA-transferase (EC 2.8.3.18): succinyl-CoA + formate = formyl-CoA + succinate
   note: natural substrates
   ids: MetaCyc RXN-19490; BRENDA BS428949
- citramalate CoA-transferase (EC 2.8.3.11): acetyl-CoA + citramalate = acetate + (3S)-citramalyl-CoA
   note: natural substrates
   ids: KEGG R02955; BRENDA BR48125
- acetate CoA-transferase (EC 2.8.3.8): acyl-CoA + acetate = a fatty acid anion + acetyl-CoA
   note: natural substrates
   ids: KEGG R00393; BRENDA BR48133
-  (EC 2.8.3): Acetyl-CoA + Itaconate <=> Acetate + Itaconyl-CoA
   note: natural substrates
   ids: 
- acetate CoA-transferase (EC 2.8.3.8): 2,3,4-saturated fatty acyl CoA + acetate = 2,3,4-saturated fatty acid + acetyl-CoA
   note: natural substrates, generic
   ids: MetaCyc ACECOATRANS-RXN
- succinyl-CoA-L-malate CoA-transferase (EC 2.8.3.22): succinyl-CoA + citramalate = citramalyl-CoA + succinate
   note: natural substrates
   ids: MetaCyc RXN-14933
-  (EC 2.8.3): 2-oxoglutaryl-CoA + glutarate = 2-oxoglutarate + glutaryl-CoA
   note: natural substrates
   ids: MetaCyc RXN-18697
- citramalate CoA-transferase (EC 2.8.3.11): acetyl-[acyl-carrier protein] + citramalate = citramalyl-[acyl-carrier protein] + acetate
   note: natural substrates, generic, protein
   ids: BRENDA BS360572
- 3-oxoacid CoA-transferase (EC 2.8.3.5): succinyl-CoA + 3-hydroxybutyrate = succinate + 3-hydroxybutyryl-CoA
   note: natural substrates
   ids: BRENDA BS399024